DUMP biosynthesis in Laribacter hongkongensis (strain HLHK9)

Class: Pyrimidine metabolism

Sub-pathway: dUMP from dCTP (dUTP route)
Step 1 of 2: dCTP deaminase, gene dcd (LHK_02852), UniProt C1D4P1, EC 3.5.4.13
  dCTP + H2O + H(+) = dUTP + NH4(+) [RHEA:22680]
  Evidence for the pathway: by sequence model
Step 2 of 2: Deoxyuridine 5'-triphosphate nucleotidohydrolase, gene dut (LHK_01910), UniProt C1D8V4, EC 3.6.1.23
  dUTP + H2O = dUMP + diphosphate + H(+) [RHEA:10248]
  Cofactors: Mg(2+)
  Function: This enzyme is involved in nucleotide metabolism: it produces dUMP, the immediate precursor of thymidine nucleotides and it decreases the intracellular concentration of dUTP so that uracil cannot be incorporated into DNA.
  Evidence for the pathway: by sequence model
